4-(4-((5-(4,5-dimethyl-2-nitrophenyl)-2-furanyl)methylene)-4,5-dihydro-3-methyl-5-oxo-1H-pyrazol-1-yl)benzoic acid
Apis mellifera, Comparative Toxicogenomics Database, MeSH C584509

Effects on cell and tissue processes:
- 4-(4-((5-(4,5-dimethyl-2-nitrophenyl)-2-furanyl)methylene)-4,5-dihydro-3-methyl-5-oxo-1H-pyrazol-1-yl)benzoic acid affects histone H3 acetylation, in Brain (PMID 26773101)
